Equation: L-tyrosine + L-arginine = N-amidino-L-tyrosine + L-ornithine
Left side:
- L-tyrosine [L-tyrosine zwitterion]: CHEBI:58315; formula C9H11NO3, charge 0; SMILES [NH3+][C@@H](Cc1ccc(O)cc1)C(=O)[O-]
- L-arginine [L-argininium(1+)]: CHEBI:32682; formula C6H15N4O2, charge 1; SMILES NC(=[NH2+])NCCC[C@H]([NH3+])C(=O)[O-]
Right side:
- N-amidino-L-tyrosine [N-amidino-L-tyrosine(1−)]: CHEBI:232124; formula C10H13N3O3, charge 0; SMILES NC(=[NH2+])N[C@@H](Cc1ccc(O)cc1)C(=O)[O-]
- L-ornithine [L-ornithinium(1+)]: CHEBI:46911; formula C5H13N2O2, charge 1; SMILES [NH3+]CCC[C@H]([NH3+])C(=O)[O-]
Reaction SMILES (left to right): [NH3+][C@@H](CC1=CC=C(O)C=C1)C(=O)[O-].NC(=[NH2+])NCCC[C@H]([NH3+])C(=O)[O-]>>NC(=[NH2+])N[C@@H](CC1=CC=C(O)C=C1)C(=O)[O-].[NH3+]CCC[C@H]([NH3+])C(=O)[O-]
Status: approved, chemically balanced.

Enzymes curated in Swiss-Prot (1 proteins, 1 organisms):
- Salinispora tropica (strain ATCC BAA-916 / DSM 44818 / JCM 13857 / NBRC 105044 / CNB-440): st-amdt (A4X5N0; experimental; PMID:27289319)

Literature: PMID:27289319

Enzyme classification: EC 2.1.4.4, valine amidinotransferase
Rhea entry RHEA:82239.
